Cblb: innate immunity interactions
Curated in InnateDB. Organism: Mus musculus.

Cblb interacts with Myd88 (physical association). coimmunoprecipitation, peritoneal macrophage, PMID 20639876; anti bait coimmunoprecipitation, macrophage, bone marrow, PMID 20639876; anti tag coimmunoprecipitation, epithelial cell, embryonic kidney cell line, PMID 20639876; affinity chromatography technology, PMID 17618294; affinity chromatography technology, PMID 20639876
Cblb interacts with Ticam1 (physical association). coimmunoprecipitation, peritoneal macrophage, PMID 20639876; anti bait coimmunoprecipitation, macrophage, bone marrow, PMID 20639876; anti tag coimmunoprecipitation, epithelial cell, embryonic kidney cell line, PMID 20639876; affinity chromatography technology, PMID 20639876
Cblb physically interacts with Traf3 (physical interaction). coimmunoprecipitation, B cell, spleen, PMID 17878343
Complex of 3 interactors (physical association). coimmunoprecipitation, T cell, spleen, PMID 18227156
Traf2 physically interacts with Cblb (physical interaction). coimmunoprecipitation, B cell, spleen, PMID 17878343